Organism: Streptococcus pneumoniae serotype 19F (strain G54)

Sub-pathway: riboflavin from 2-hydroxy-3-oxobutyl phosphate and 5-amino-6-(D-ribitylamino)uracil
Step 1 of 2: 6,7-dimethyl-8-ribityllumazine synthase, gene ribH (SPG_0166), UniProt B5E6C6, EC 2.5.1.78
  (2S)-2-hydroxy-3-oxobutyl phosphate + 5-amino-6-(D-ribitylamino)uracil = 6,7-dimethyl-8-(1-D-ribityl)lumazine + phosphate + 2 H2O + H(+) [RHEA:26152]
  Evidence for the pathway: by sequence model

Pathway: riboflavin biosynthesis (cofactor biosynthesis) in Streptococcus pneumoniae serotype 19F (strain G54).
